Taffi2014 - Extension of metabolic reconstruction of Pseudomonas putida KT2440 with aerobic pathway of PCBs degradation (BioModels MODEL1407250000): TCA Cycle
Organism: Pseudomonas putida
17 reactions and 22 genes.

reaction | equation | compartment | EC | gene rule | PMID
acetate kinase | Acetate + ATP <=> Acetyl phosphate + ADP | cytoplasm | 2.7.2.1 | - | -
phosphotransacetylase | Acetyl-CoA + Phosphate <=> Acetyl phosphate + CoA | cytoplasm | 2.3.1.8 | PP_0774 | -
fumarase | Fumarate + H2O <=> L-Malate | cytoplasm | 4.2.1.2 | (PP_0944) or (PP_0897) or (PP_1755) | 5529637
malate dehydrogenase | L-Malate + NAD+ <=> H+ + NADH + Oxaloacetate | cytoplasm | 1.1.1.37 | PP_0654 | 12534463
citrate synthase | Acetyl-CoA + H2O + Oxaloacetate => Citrate + CoA + H+ | cytoplasm | 2.3.3.1, 2.3.3.16, 2.3.3.3 | PP_4194 | 2507528
aconitase | Citrate <=> Isocitrate | cytoplasm | 4.2.1.3 | (PP_2112) or (PP_2339) | 12534463
aconitase (half-reaction B, Isocitrate hydro-lyase) | cis-Aconitate + H2O <=> Isocitrate | cytoplasm | 4.2.1.3 | (PP_2112) or (PP_2339) | 12534463
isocitrate dehydrogenase (NADP) | Isocitrate + NADP+ <=> 2-Oxoglutarate + CO2 + NADPH | cytoplasm | 1.1.1.42 | (PP_4012) or (PP_4011) | 12534463
oxoglutarate dehydrogenase (lipoamide) | 2-Oxoglutarate + H+ + Lipoamide <=> CO2 + S-Succinyldihydrolipoamide | cytoplasm | 1.2.4.2 | PP_4189 | 2917566
oxoglutarate dehydrogenase (dihydrolipoamide S-succinyltransferase) reversible | CoA + S-Succinyldihydrolipoamide <=> Dihydrolipoamide + Succinyl-CoA | cytoplasm | 2.3.1.61 | PP_4188 | 2917566
Pyruvate dehydrogenase (dihydrolipoamide dehydrogenase) reversible | Dihydrolipoamide + NAD+ <=> H+ + Lipoamide + NADH | cytoplasm | 1.8.1.4 | (PP_5366) or (PP_4187) | 1902462, 2917566
succinyl-CoA synthetase (ADP-forming) | ATP + CoA + Succinate <=> ADP + Phosphate + Succinyl-CoA | cytoplasm | 6.2.1.5 | (PP_4186) and (PP_4185) | 17259607
Isocitrate lyase | Isocitrate => Glyoxylate + Succinate | cytoplasm | 4.1.3.1 | PP_4116 | 10698750
malate synthase | Acetyl-CoA + Glyoxylate + H2O => CoA + H+ + L-Malate | cytoplasm | 4.1.3.2 | PP_0356 | 10698750
Malate dehydrogenase (ubiquinone 8 as acceptor) | L-Malate + Ubiquinone-8 => Oxaloacetate + Ubiquinol-8 | cytoplasm | 1.1.99.16 | (PP_0751) or (PP_2925) or (PP_1251) | 12480887
aconitase (half-reaction A, Citrate hydro-lyase) | Citrate <=> cis-Aconitate + H2O | cytoplasm | 4.2.1.3 | (PP_2112) or (PP_2339) | 12534463
pyruvate carboxylase | ATP + Bicarbonate + Pyruvate => ADP + H+ + Oxaloacetate + Phosphate | cytoplasm | 6.4.1.1 | PP_5347 | 16997990, 12534463

Genes: PP_2112, PP_2339, PP_4189, PP_4188, PP_4194, PP_0944, PP_0897, PP_1755, PP_4012, PP_4011, PP_4116, PP_0356, PP_0654, PP_0751, PP_2925, PP_1251, PP_5347, PP_5366, PP_4187, PP_0774, PP_4186, PP_4185